A compound

[Properties]
* Formula: C24H47NO10S
* Exact mass: 541.2921
* Mol weight: 541.6957

[Reactions]
* 3'-Phosphoadenylyl sulfate + Psychosine <=> Adenosine 3',5'-bisphosphate + this compound (R03700, EC 2.8.2.13)

[Classification]
* Lipids > SP  Sphingolipids > SP08 Amphoteric glycosphingolipids

This compound is Psychosine sulfate.
KEGG compound C02744

[Cross-references]
* PubChem: 5704
* ChEBI: 17507
* LIPIDMAPS: LMSP08000002
* NIKKAJI: J2.739.742E
